Possible Homo sapiens genes, matched automatically to the figure's text: NUMB, VHL, CD44, POLE, SMO

Caption: Diagram illustrates signaling pathways involved in hereditary predisposition cancer syndromes pathogenesis. Many HCS genetic alterations affect cell cycling proteins (LFS, RB, and MAS), DNA repair (ATM, CMMRD, and PPAP), mTOR pathway (NF1, NF2, TSC, VHL, and Cowden), or epigenetic modifications (RTS, RTPS, Schwannomatosis, and MEN1). “→,” stimulation; and “⊣” inhibition. Color code: “warm” colors (yellow, orange, and peach) represent proto-oncogenic proteins, whereas “cold” colors (blue, magenta, violet, and green) represent tumor suppressors. Red patches – names of the diseases linked with the associated abnormal proteins. Golden yellow – Ras-Raf-MEK-ERK (also known as MAPK/ERK) pathway, one of the main growth signaling pathways. Yellow-green – hypoxia-inducible factors sustain growth and development in an oxygen-deprived environment. Orange – PI3K-AKT (also known as protein kinase B) pathway, the second major cellular growth, and proliferation signaling cascade. AKT phosphorylates more than a hundred of other proteins and is highly conservative throughout all eukaryotic organisms. The RAS pathway also activates it. Peach – protein kinase A/cAMP pathway; regulated by G proteins (Gs activates, Gi inhibits); involved in glucose metabolism, cellular growth, and proliferation (via CREB). Lime – proteins involved in cytoskeleton regulation and intercellular contacts (WNT/B-catenin pathway, Merlin). WNT pathway is a key regulator of cellular polarity, migration, and body axial orientation; it also controls regeneration in adult bone marrow, skin, and intestine. Merlin is a membrane-cytoskeleton scaffolding protein, normally promotes contact-mediated growth and proliferation inhibition through the Hippo pathway (not shown in a diagram). Green – DNA reparation proteins; includes single- and double-strand breaks repair systems and mismatched base repair system. Mismatch errors occur when DNA in the synthetic (S) phase, whereas others can occur throughout the cell cycle. Double-stranded breaks, as shown, mostly happen because of ultraviolet radiation, which explains sunlight sensitivity in AT. Blue – inhibitory proteins (VHL, NF1, and TSC1/TSC2). These are major negative regulators of growth signaling pathways. This group is heterogeneous by the mechanism of action. Magenta – cell cycle regulatory proteins; includes P53 and RB1 (G1-S checkpoint control). Purple – DNA binding proteins, which include SWI/SNF complexes and RNA polymerases. SWI/SNF complexes, as shown, responsible for proper chromatin packing and nucleosome sliding. Abbreviations: GF – growth factors (such factors as insulin and insulin-like growth factors, epidermal growth factor, nerve growth factor, platelet-derived growth factor, vascular endothelial growth factor, and fibroblast growth factor); UV – ultraviolet light; DSB – double-strand breaks); RTK – receptor tyrosine kinase; MAPK – mitogen-activated protein kinases; MEK – MAPK/ERK kinase; ERK – extracellular signal-regulated kinases; NF1– neurofibromin 1 protein; NF type 1 – neurofibromatosis type 1; Ras – rat sarcoma proteins; RAF – rapidly accelerated fibrosarcoma kinase; cAMP – cyclic adenosine monophosphate; PKA – protein kinase A; CREB – cyclic AMP response element-binding protein; PI3K – phosphoinositide 3-kinase; PTEN – phosphatase and tensin homolog; TSC1/TSC2 – tuberous sclerosis complex proteins 1 and 2; mTOR – mammalian target of rapamycin complex; CD44 (HCAM) – homing cell adhesion molecule; NF type 2 – neurofibromatosis type 2; VHL – von Hippel-Lindau; HIF 1a/1b – hypoxia-inducible factors 1a/1b; LRP5/6 – low-density lipoprotein receptor-related protein 5/6; APC – adenomatous polyposis coli; SWI/SNF – SWItch/sucrose nonfermentable chromatin-remodeling complexes; MLL – mixed lineage leukemia complexes; MEN1 – multiple endocrine neoplasia type 1; ATM – ataxia-telangiectasia mutated; CMMRD – constitutional mismatch repair disorder; EXO1 – exodeoxyribonuclease 1; Shh – sonic hedgehog protein; PTCH1 – protein patched homolog 1; SMO – smoothened; SUFU – suppressor of fused homolog; Gli – glioma associated oncogene; PPAP – polymerase proofreading-associated polyposis; Pole – DNA polymerase epsilon.
Paper: Pathological Features of Tumors of the Nervous System in Hereditary Cancer Predisposition Syndromes: A Review. Saber Tadros, et al. Neurosurgery. 2021 Sep;89(3):343-363. PMC8492608, F12
Pathway figure: Pathological Features of Tumors of the Nervous System in Hereditary Cancer Predisposition Syndromes: A Review
